Organism: Homo sapiens
Source: miRTarBase
Content: experimentally tested microRNA to target interactions; genes are those of the organism named

Weak evidence from HITS-CLIP, PMID 19536157 (1):
PSME3

Weak evidence from HITS-CLIP, PMID 22927820 (1):
MKLN1

Weak evidence from HITS-CLIP, PMID 23313552 (3):
ATP1B3, JARID2, MIDEAS

Weak evidence from HITS-CLIP, PMID 23824327 (4):
- CLIC5 (CLIC family member 5)
- SSX5 (SSX family member 5)
- RNF150 (ring finger protein 150)
- CPEB3 (cytoplasmic polyadenylation element binding protein 3)

Weak evidence from HITS-CLIP, PMID 28735896 (1):
- RASSF4 (Ras association domain family member 4)

Weak evidence from PAR-CLIP, PMID 20371350 (6):
- SMAD4 (SMAD family member 4)
- VCF1 (VCP nuclear cofactor family member 1)
- E2F3 (E2F transcription factor 3)
- COA8 (cytochrome c oxidase assembly factor 8)
- TPCN2 (two pore segment channel 2)
- HSPA1B (heat shock protein family A (Hsp70) member 1B)

Weak evidence from PAR-CLIP, PMID 21572407 (12):
BMP3 CBX3 GPC4 HOXA13 HSPA13 KBTBD6 MIGA1 MOAP1 NWD1 PITPNC1 SLC35G2 ZDHHC16

Weak evidence from PAR-CLIP, PMID 22012620 (4):
TBC1D1, ZNF582, PODXL, RWDD2A

Weak evidence from PAR-CLIP, PMID 22100165 (2):
- DNAAF3 (dynein axonemal assembly factor 3)
- GMFB (glia maturation factor beta)

Weak evidence from PAR-CLIP, PMID 23446348 (22):
- CCNE2 (cyclin E2)
- UBL4A (ubiquitin like 4A)
- BCL2L13 (BCL2 like 13)
- MAP3K7 (mitogen-activated protein kinase kinase kinase 7)
- TXNIP (thioredoxin interacting protein)
- FICD (FIC domain protein adenylyltransferase)
- PEG10 (paternally expressed 10)
- SAR1A (secretion associated Ras related GTPase 1A)
- TM9SF3 (transmembrane 9 superfamily member 3)
- SATB2 (SATB homeobox 2)
- ZNF623 (zinc finger protein 623)
- RRAGD (Ras related GTP binding D)
- UBXN2B (UBX domain protein 2B)
- RTL8A (retrotransposon Gag like 8A)
- PHF19 (PHD finger protein 19)
- CNOT2 (CCR4-NOT transcription complex subunit 2)
- ZNF644 (zinc finger protein 644)
- GAS1 (growth arrest specific 1)
- SESN2 (sestrin 2)
- ZRSR2P1 (ZRSR2 pseudogene 1)
- SHOC2 (SHOC2 leucine rich repeat scaffold protein)
- ZNF551 (zinc finger protein 551)

Weak evidence from PAR-CLIP, PMID 23592263 (22):
ATXN1L, BTRC, CCL22, COPZ1, CYTH3, DDX19B, EDEM3, FOXN3, G2E3, GPR156, KCNJ11, LNPK, MALT1, MDM4, PLA2G2D, RGP1, SF3B3, SYNGR2, TNRC18P2, TSN, TUBB2A, ZNF264

Weak evidence from PAR-CLIP, PMID 24398324 (1):
- MYC (MYC proto-oncogene, bHLH transcription factor)

Weak evidence from PAR-CLIP, PMID 26701625 (12):
ANKS1A, DYRK3, FOSL1, HGS, KLHDC10, LDHA, PDXK, PTPRJ, SHANK3, TMEM167A, TRPV2, TUBB

Weak evidence from PAR-CLIP, PMID 27292025 (7):
- CYP27B1 (cytochrome P450 family 27 subfamily B member 1)
- DGAT2L6 (diacylglycerol O-acyltransferase 2 like 6)
- ZMYM4 (zinc finger MYM-type containing 4)
- RDH11 (retinol dehydrogenase 11)
- NCOA4 (nuclear receptor coactivator 4)
- PPP1R11 (protein phosphatase 1 regulatory inhibitor subunit 11)
- ADGRG3 (adhesion G protein-coupled receptor G3)

microRNA: hsa-miR-548au-3p
